# ATF1 (activating transcription factor 1)

Organism: Homo sapiens
Source: CollecTRI
Content: signed transcription factor to target gene interactions collected from curated and text-mined resources

Activated targets (28):
- PCNA (proliferating cell nuclear antigen): ExTRI, GEREDB, NTNU curated; PMID 7479004, 9883884
- ADIPOQ (adiponectin, C1Q and collagen domain containing): GEREDB; PMID 17071615
- SLC22A8 (solute carrier family 22 member 8): ExTRI, GEREDB, TRRUST; PMID 16809478
- MAP1LC3B (microtubule associated protein 1 light chain 3 beta): TRRUST; PMID 20514020
- CEBPA (CCAAT enhancer binding protein alpha): GEREDB; PMID 17071615
- UCP3 (uncoupling protein 3): ExTRI, NTNU curated; PMID 18579531
- PTGS2 (prostaglandin-endoperoxide synthase 2): ExTRI, NTNU curated; PMID 11526505, 12164941
- CCNA2 (cyclin A2): ExTRI, NTNU curated; PMID 10683356, 7843287
- SST (somatostatin): ExTRI, GOA; PMID 10766345, 1655749
- PDLIM7 (PDZ and LIM domain 7): ExTRI, NTNU curated; PMID 20053736, 9445037
- MUC2 (mucin 2, oligomeric mucus/gel-forming): ExTRI, NTNU curated, TRRUST; PMID 16227528
- FGFR1 (fibroblast growth factor receptor 1): ExTRI, NTNU curated; PMID 9398163
- PCSK1 (proprotein convertase subtilisin/kexin type 1): SIGNOR, TRRUST; PMID 8999965
- PPARG (peroxisome proliferator activated receptor gamma): GEREDB; PMID 17071615
- FOS (Fos proto-oncogene, AP-1 transcription factor subunit): ExTRI, GEREDB, NTNU curated; PMID 15686494, 19581295, 7494244, 7769693
- CFTR (CF transmembrane conductance regulator): ExTRI, GEREDB, TRRUST; PMID 10075672
- TGFB2 (transforming growth factor beta 2): CytReg, DoRothEA-A, ExTRI, GEREDB, HTRI, TRRUST; PMID 10567368, 11776974
- TGFBR2 (transforming growth factor beta receptor 2): ExTRI, NTNU curated; PMID 10567368, 9694866
- IFNG (interferon gamma): CytReg, ExTRI, NTNU curated; PMID 12836278, 18641343, 9834094
- IL10 (interleukin 10): CytReg, ExTRI, SIGNOR, TRRUST; PMID 10540320
- TNF (tumor necrosis factor): CytReg; PMID 11259437
- CGA (glycoprotein hormones, alpha polypeptide): ExTRI, NTNU curated, TRRUST; PMID 10341006, 11014230
- EGR1 (early growth response 1): ExTRI, NTNU curated, SIGNOR; PMID 10391889
- CEBPB (CCAAT enhancer binding protein beta): ExTRI, NTNU curated; PMID 14593102
- MITF (melanocyte inducing transcription factor): ExTRI, GEREDB, TRRUST; PMID 12966428, 16766266, 20068147
- SLC20A1 (solute carrier family 20 member 1): TRRUST; PMID 11722845
- MMP2 (matrix metallopeptidase 2): GEREDB; PMID 16306050
- ATP1A1 (ATPase Na+/K+ transporting subunit alpha 1): GEREDB; PMID 7659506, 9016641

Repressed targets (4):
- CCNA1 (cyclin A1): TRRUST; PMID 12044952
- FTMT (ferritin mitochondrial): ExTRI, GEREDB; PMID 17565989, 20980392
- SH3RF1 (SH3 domain containing ring finger 1): ExTRI, NTNU curated; PMID 12527906
- THBS1 (thrombospondin 1): ExTRI, NTNU curated; PMID 17409099

Targets with no sign in the literature, counted as activated by default (54):
- ACHE (acetylcholinesterase (Yt blood group)): ExTRI; PMID 10722738
- ALS2 (alsin Rho guanine nucleotide exchange factor ALS2): ExTRI; PMID 18769717
- ATF1 (activating transcription factor 1): ExTRI; PMID 12527906
- BCL2 (BCL2 apoptosis regulator): DoRothEA-A, HTRI, TRRUST; PMID 10542244
- CAMK2A (calcium/calmodulin dependent protein kinase II alpha): ExTRI; PMID 8663317
- CAT (catalase): ExTRI, GEREDB; PMID 10227167, 10731689, 9603992
- CD44 (CD44 molecule (IN blood group)): ExTRI; PMID 12391222
- CDK3 (cyclin dependent kinase 3): ExTRI; PMID 18794154
- CIITA (class II major histocompatibility complex transactivator): ExTRI; PMID 12391222
- CREB1 (cAMP responsive element binding protein 1): ExTRI; PMID 14593102
- CREBBP (CREB binding lysine acetyltransferase): ExTRI, NTNU curated; PMID 11709699
- CYP11B1 (cytochrome P450 family 11 subfamily B member 1): TRRUST; PMID 11014212, 11196473
- CYP11B2 (cytochrome P450 family 11 subfamily B member 2): TRRUST; PMID 11196473
- DBH (dopamine beta-hydroxylase): ExTRI; PMID 9011768
- DUSP1 (dual specificity phosphatase 1): ExTRI; PMID 24126911
- ENO1 (enolase 1): GEREDB; PMID 15970516
- ERBB2 (erb-b2 receptor tyrosine kinase 2): TRRUST; PMID 10698518
- ERVW-1 (endogenous retrovirus group W member 1, envelope): ExTRI; PMID 12782019
- EWSR1 (EWS RNA binding protein 1): ExTRI; PMID 12527906
- FLT1 (fms related receptor tyrosine kinase 1): TRRUST; PMID 7499271
- FOSL1 (FOS like 1, AP-1 transcription factor subunit): ExTRI, NTNU curated; PMID 17082637
- FTH1 (ferritin heavy chain 1): SIGNOR, TRRUST; PMID 17565989
- GABPA (GA binding protein transcription factor subunit alpha): TRRUST; PMID 10585419
- H4C9 (H4 clustered histone 9): HTRI; PMID 7779811
- HGF (hepatocyte growth factor): ExTRI; PMID 17409099
- HLA-E (major histocompatibility complex, class I, E): ExTRI; PMID 12391222
- HSPA5 (heat shock protein family A (Hsp70) member 5): ExTRI, NTNU curated; PMID 12871976
- IL6 (interleukin 6): ExTRI, NTNU curated; PMID 16424113
- JUN (Jun proto-oncogene, AP-1 transcription factor subunit): ExTRI; PMID 12414794
- KAT2B (lysine acetyltransferase 2B): ExTRI; PMID 21813598
- LDHA (lactate dehydrogenase A): TRRUST; PMID 9632793
- LPIN1 (lipin 1): ExTRI; PMID 10731689
- MAP2K2 (mitogen-activated protein kinase kinase 2): ExTRI; PMID 10391889
- MAPK14 (mitogen-activated protein kinase 14): ExTRI; PMID 8887554
- MAPKAPK2 (MAPK activated protein kinase 2): ExTRI; PMID 8887554
- MATN3 (matrilin 3): ExTRI; PMID 18948219
- NOX1 (NADPH oxidase 1): GEREDB; PMID 15913451, 18638447
- NPC1 (NPC intracellular cholesterol transporter 1): ExTRI; PMID 11796528
- NTS (neurotensin): TRRUST; PMID 7791794
- PEX2 (peroxisomal biogenesis factor 2): GEREDB; PMID 16603158
- PKD1 (polycystin 1, transient receptor potential channel interacting): ExTRI; PMID 8999965
- PLAUR (plasminogen activator, urokinase receptor): TRRUST; PMID 12369939
- POLR2F (RNA polymerase II, I and III subunit F): ExTRI; PMID 15226416
- PPP1R15B (protein phosphatase 1 regulatory subunit 15B): ExTRI; PMID 18769717
- PRKACA (protein kinase cAMP-activated catalytic subunit alpha): ExTRI; PMID 10722738
- REG3A (regenerating family member 3 alpha): ExTRI; PMID 10731689
- RPS6KA3 (ribosomal protein S6 kinase A3): ExTRI; PMID 10723128
- SOD2 (superoxide dismutase 2): ExTRI; PMID 18769717
- TAF1 (TATA-box binding protein associated factor 1): ExTRI; PMID 18948219
- TH (tyrosine hydroxylase): ExTRI, GEREDB, NTNU curated, TRRUST; PMID 11108136
- TOP2A (DNA topoisomerase II alpha): TRRUST; PMID 12104051
- TXN (thioredoxin): ExTRI; PMID 16045626
- UGT8 (UDP glycosyltransferase 8): DoRothEA-A, HTRI; PMID 15229398
- USP7 (ubiquitin specific peptidase 7): TRRUST; PMID 7642633
